Curated chemical-gene interactions, Comparative Toxicogenomics Database
Organism: Rattus norvegicus

The compound results in increased expression of protein:
- Phb1 (PMID 23254195)

Interactions in context:
- the compound inhibits the reaction [Mevinphos results in increased expression of NOS2 protein] (PMID 24462917)
- the compound inhibits the reaction [Mevinphos results in increased activity of RELA protein] (PMID 24462917)

Effects on cell and tissue processes:
- the compound inhibits the reaction [[Mevinphos affects nitric oxide metabolic process] which results in increased abundance of 3-nitrotyrosine], in Medulla Oblongata (PMID 24462917)
- the compound inhibits the reaction [Mevinphos affects regulation of blood pressure], in Medulla Oblongata (PMID 24462917)

Compound: triciribine (MeSH C023764)
